Enzyme: 2-C-methyl-D-erythritol 4-phosphate cytidylyltransferase
EC 2.7.7.60
Class: Transferases > Transferring phosphorus-containing groups > Nucleotidyltransferases
Systematic name: CTP:2-C-methyl-D-erythritol 4-phosphate cytidylyltransferase
Also called: MEP cytidylyltransferase

Reaction
* CTP + 2-C-methyl-D-erythritol 4-phosphate = diphosphate + 4-(cytidine 5'-diphospho)-2-C-methyl-D-erythritol

Reactions in KEGG
* 2-C-Methyl-D-erythritol 4-phosphate + CTP <=> 4-(Cytidine 5'-diphospho)-2-C-methyl-D-erythritol + Diphosphate (R05633)

Substrates
* CTP; 2-C-methyl-D-erythritol 4-phosphate

Products
* diphosphate; 4-(cytidine 5'-diphospho)-2-C-methyl-D-erythritol

Pathways
* Terpenoid backbone biosynthesis (map00900)
* Metabolic pathways (map01100)
* Biosynthesis of secondary metabolites (map01110)

Comment
* The enzyme from Escherichia coli requires Mg2+ or Mn2+. ATP or UTP can replace CTP, but both are less effective. GTP and TTP are not substrates. Forms part of an alternative nonmevalonate pathway for terpenoid biosynthesis (for diagram, click here).

Orthologs
* 2-C-methyl-D-erythritol 4-phosphate cytidylyltransferase (ispD, K00991): Arabidopsis ISPD; E. coli ispD
* 2-C-methyl-D-erythritol 4-phosphate cytidylyltransferase / 2-C-methyl-D-erythritol 2,4-cyclodiphosphate synthase (ispDF, K12506)

History
* EC 2.7.7.60 created 2001

References
* Rohdich F et al. Cytidine 5'-triphosphate-dependent biosynthesis of isoprenoids: YgbP protein of Escherichia coli catalyzes the formation of 4-diphosphocytidyl-2-C-methylerythritol. Proc Natl Acad Sci U S A 96:11758-63 (1999) PMID:10518523
* Kuzuyama T et al. Formation of 4-(cytidine 5'-diphospho)-2-C-methyl-D-erythritol from 2-C-methyl-D-erythritol 4-phosphate by 2-C-methyl-D-erythritol 4-phosphate cytidylyltransferase, a new enzyme in the nonmevalonate pathway. Tetrahedron Lett 41:703-706 (2000)
